betaKlotho-mediated ligand binding

Organism: Homo sapiens
Source: Reactome R-HSA-1307965

FGF21 and FGF19 require betaKlotho for efficient signaling through FGFR1c and FGFR3c. betaKlotho does not interact with 'b' receptor isoforms, and only weakly with FGFR2c. In addition, FGF19, but not FGF21, signals through FGFR4 in a betaKlotho-dependent fashion
Evidence (PubMed): 17623664, 19063940

Parent pathway: FGFR4 ligand binding and activation

Steps in order:

(1) FGFR4 binds HS:KLB:FGF19
Reaction: 2 FGFR4 [plasma membrane] + 2 KLB [plasma membrane] + 2 FGF19 [extracellular region] + HS [extracellular region] -> FGFR4:HS:KLB:FGF19 [plasma membrane]
Positive regulators: HS [extracellular region]
BetaKlotho (KLB) and heparan sulfate (HS) are required for fibroblast growth factor 19 (FGF19)-dependent signaling through fibroblast growth factor receptor 4 (FGFR4) .
Where:
  HS = heparan sulfate
  FGFR4:HS:KLB:FGF19 = complex of 2 FGFR4, 2 KLB, 2 FGF19, HS
Evidence (PubMed): 17339340, 17623664, 19063940, 20080590
Followed by: step 2

(2) Autocatalytic phosphorylation of BetaKlotho-bound FGFR4
Reaction: FGFR4:HS:KLB:FGF19 [plasma membrane] + 10 ATP [cytosol] -> 10 ADP [cytosol] + Activated FGFR4 bound to FGF19:BetaKlotho [plasma membrane]
Catalyst: FGFR4:HS:KLB:FGF19 [plasma membrane], protein tyrosine kinase activity (EC 2.7.10.2)
After being bound by BetaKlotho and FGF19, FGFR4 undergoes autophosphorylation on tyrosine residues in the intracellular portion of the receptor. The phosphorylation sites on FGFR4 have not been accurately determined in vitro or in vivo but are predicted based on sequence comparison with the other FGF receptors.
Where:
  Activated FGFR4 bound to FGF19:BetaKlotho = complex of 2 KLB, 2 FGF19, 2 p-5Y-FGFR4
  p-5Y-FGFR4: with O4'-phospho-L-tyrosine at 643, O4'-phospho-L-tyrosine at 642, O4'-phospho-L-tyrosine at 719, O4'-phospho-L-tyrosine at 754, O4'-phospho-L-tyrosine at 764
Evidence (PubMed): 17339340, 8622701, 1379698, 17623664, 19063940, 1656221, 20080590
Leads on, in another pathway, to: Activated FGFR4 binds SHC1 (in SHC-mediated cascade:FGFR4); Activated FGFR4 binds FRS2 (in FRS-mediated FGFR4 signaling); Activated FGFR4 binds FRS3 (in FRS-mediated FGFR4 signaling); Activated FGFR4 binds PLCG1 (in Phospholipase C-mediated cascade; FGFR4)

Members (3): FGF19, FGFR4, KLB